References for The Zip8 Regulator 1 (Zip8R1) Family (TC 8.A.206)

Tan, H.W., Y.M. Xu, Z.L. Liang, N.L. Cai, Y.Y. Wu, and A.T.Y. Lau. (2022). Single-gene knockout-coupled omics analysis identifies C9orf85 and CXorf38 as two uncharacterized human proteins associated with ZIP8 malfunction. Front Mol Biosci 9: 991308.